Pathway figure: Proteome Profile of Functional Mitochondria from Human Skeletal Muscle Using One-Dimensional Gel Electrophoresis and HPLC-ESI-MS/MS
Paper: Proteome Profile of Functional Mitochondria from Human Skeletal Muscle Using One-Dimensional Gel Electrophoresis and HPLC-ESI-MS/MS. Natalie Lefort, et al. J Proteomics. ;72(6):1046-1060. PMC2774790, F6
Automatic matches of the figure's words to Homo sapiens gene names (unchecked): ACSL1, ACSL3, PDHA1, DLAT, PDHB, CPT1B, CS, ACO2, CPT2, MDH1, MDH2, ACADVL, IDH3G, IDH2, HADHA, HADHB, ACADM, ACADS, ACADSB, OGDH, DLST, DECR1, ECH1, SDHA, SUCLA2, ECHS1, SUCLG2, SUCLG1, HSD17B10, HADH, ACAA2
Automatic matches of the figure's words to Mus musculus gene names (unchecked): Acsl1, Acsl3, Pdha1, Dlat, Pdhb, Cpt1b, Cs, Aco2, Cpt2, Mdh1, Mdh2, Acadvl, Idh3g, Idh2, Hadha, Hadhb, Acadm, Acads, Acadsb, Ogdh, Dlst, Decr1, Ech1, Sdha, Sucla2, Echs1, Suclg2, Suclg1, Hsd17b10, Hadh, Acaa2

Caption: Detection of proteins in the citric acid cycle (A) and in the fatty acid oxidation pathway (B). Gene names are followed #unique peptides/ % sequence coverage.
